A human disease entry

Genes
  (SRPS1/2B/3) DYNC2H1 (dynein cytoplasmic 2 heavy chain 1)
  (SRPS2A) NEK1 (NIMA related kinase 1)
  (SRPS5) WDR35 (WD repeat domain 35)
  (SRPS6) DYNC2I1 (dynein 2 intermediate chain 1)

This disease is Short rib-polydactyly syndrome.
KEGG disease H00511
Category: Congenital malformation

Short-rib polydactyly syndromes (SRPS) are most frequent autosomal recessive osteochondrodysplasias ascribed to mutations in DYNC2H1, a cytoplasmic dynein. The fetus with SRP develops polydactyly, shortened tubular bones, and other malformations such as cleft lip/palate.

Parent group
  Short-rib thoracic dysplasia

Classification
  Human diseases in ICD-11 classification > 20 Developmental anomalies > Multiple developmental anomalies or syndromes > LD24  Syndromes with skeletal anomalies as a major feature

Cross-references
  ICD-11: LD24.B0
  MeSH: D012779
  OMIM: 613091 263520 614091 615503

References
  Merrill AE et al. Ciliary abnormalities due to defects in the retrograde transport protein DYNC2H1 in short-rib polydactyly syndrome. Am J Hum Genet 84:542-9 (2009) PMID:19361615 [DYNC2H1]
  Dagoneau N et al. DYNC2H1 mutations cause asphyxiating thoracic dystrophy and short rib-polydactyly syndrome, type III. Am J Hum Genet 84:706-11 (2009) PMID:19442771 [DYNC2H1]
  Thiel C et al. NEK1 mutations cause short-rib polydactyly syndrome type majewski. Am J Hum Genet 88:106-14 (2011) PMID:21211617 [NEK1]
  Duran I et al. Mutations in IFT-A satellite core component genes IFT43 and IFT121 produce short rib polydactyly syndrome with distinctive campomelia. Cilia 6:7 (2017) PMID:28400947 [WDR35]
  McInerney-Leo AM et al. Short-rib polydactyly and Jeune syndromes are caused by mutations in WDR60. Am J Hum Genet 93:515-23 (2013) PMID:23910462 [DYNC2I1]
